Pathway figure: Rare Copy Number Variants Identified Suggest the Regulating Pathways in Hypertension-Related Left Ventricular Hypertrophy
Paper: Rare Copy Number Variants Identified Suggest the Regulating Pathways in Hypertension-Related Left Ventricular Hypertrophy. Hoh Boon-Peng, et al. PLoS One. 2016;11(3):e0148755. PMC4773219, F6
Possible Homo sapiens genes, matched automatically to the figure's text: CTNS, CST4, PARS2, MUTYH, C2, TH, SPTBN2, MAP7D1, RALA, TES, EEFSEC, MOB2, UBC, MMACHC, MTR, METTL1, SUMF2, TMEM135, ZNF2, CSMD3, ZNF362

Caption: Network was generated by Ingenuity Pathway Analysis by merging up the top canonical pathways with default settings. Network analysis revealed UBC signalling as the major interacting network.
